Reaction: H2O + Succinyl-RRYIKASEP-NH2 <-> Succinyl-RRYIKA + SEP-NH2 (SABIO-RK)

Human herpesvirus 6: Serine endopeptidases (EC 3.4.21).
  Succinyl-RRYIKASEP-NH2 + H2O => Succinyl-RRYIKA + SEP-NH2; recombinant; pH 8.5, 21 °C; kcat 0.3833 s^-1, kcat/Km(Succinyl-RRYIKASEP-NH2) 333.3 M^-1 s^-1, Km(Succinyl-RRYIKASEP-NH2) 0.0011 M